Determination of 19 Steroid Hormones in Human Serum and Urine Using Liquid Chromatography-Tandem Mass Spectrometry
Determination of 19 Steroid Hormones in Human Serum and Urine Using Liquid Chromatography-Tandem Mass Spectrometry. Zhong-Min Li, et al. Toxics. 2022 Nov;10(11):687. PMC9699436, F1

Molecular structures and metabolic pathway of the 19 steroid hormones investigated in this study.
